# Olfactory receptors, family 51
Organism: Homo sapiens
Source: HGNC, mainclass

Members (24):
OR51A2, OR51A4, OR51A7, OR51B2, OR51B4, OR51B5, OR51B6, OR51D1, OR51E1, OR51E2, OR51F1, OR51F2, OR51G1, OR51G2, OR51H1, OR51I1, OR51I2, OR51J1, OR51L1, OR51M1, OR51Q1, OR51S1, OR51T1, OR51V1